Gene list: KEGG_PENTOSE_AND_GLUCURONATE_INTERCONVERSIONS
Species: Arabidopsis thaliana
Database: PlantGSEA
Description: Pentose and glucuronate interconversions
Collection: other

Genes (32):
AT1G11590, AT1G30350, AT1G63290, AT2G45220, AT3G01850, AT3G07850, AT3G09540, AT3G15720, AT3G24670, AT3G27400, AT3G43270, AT3G55140, AT3G59850, AT4G13710, AT5G04970, AT5G09280, AT5G14650, AT5G17200, AT5G19730, AT5G49180, AT5G55720, AT5G57655, PGA4, PME2, RPE,
UDG4, UGD1, UGD2, UGD3, UGP2, VGDH1, XK-2
